Chemotherapy Resistance: Role of Mitochondrial and Autophagic Components
Chemotherapy Resistance: Role of Mitochondrial and Autophagic Components. Entaz Bahar, et al. Cancers (Basel). 2022 Mar;14(6):1462. PMC8945922, F5

Possible pathways involved in autophagy-mediated cell survival or cell death. Chemotherapy can be activated cytotoxic or cytoprotective autophagy by a variety of signaling pathways; including the mTOR, phosphoinositide-dependent protein kinase B/AKT (PKB/AKT) pathway, AMP-activated protein kinase (AMPK), tumor suppressor p53 pathway, mitogen-activated protein kinase (MAPK) signaling, FOXO3A-PUMA signaling, and ER stress, etc. IRS1/2: insulin receptor substrate 1 and 2; PI3K; phosphatidylinositol 3-kinase; PDK1: phosphoinositide-dependent protein kinase 1; PTEN: phosphatase and tensin; PIP2: phosphatidylinositol-4,5-bisphosphate; PIP3: phosphatidylinositol-3,4,5-trisphosphate; PKB: phosphoinositide-dependent protein kinase B; RAS: rat sarcoma; RAF: rapidly accelerated fibrosarcoma; ERK: extracellular signal regulated kinases; MEK: mitogen-activated protein kinase/ERK kinase; TSC1/2: tuberous sclerosis complex 1 and 2; GDP: guanosine diphosphate; GT: guanosine triphosphate; mTOR: mammalian target of rapamycin; LC3-I/II: light chain 3 I and II; PERK: protein kinase R (PKR)-like endoplasmic reticulum kinase (PERK); eIF2: eukaryotic initiation factor 2; DAPK1: death-associated protein kinase 1; DRAM: damage regulated autophagy modulator; TIGAR: TP53-induced glycolysis and apoptosis regulator; LKB1: liver kinase B1; CaMKK: calcium/calmodulin-dependent protein kinase kinase; Rheb: ras homolog enriched in the brain; AMPK: AMP-activated protein kinase; ATG: autophagy gene.

Automatic matches of the figure's words to Homo sapiens gene names (unchecked): PTEN, EIF2A, ATF4, ATG3, IRS2, ATG14, RHEB, TSC2, MTOR, ATG13, TIGAR
Automatic matches of the figure's words to Mus musculus gene names (unchecked): Pten, Eif2a, Atf4, Atg3, Irs2, Atg14, Rheb, ras, Tsc2, Mtor, Atg13, Tigar
